UDP-2,4-diacetamido-2,4,6-trideoxy-beta-L-gulopyranose (cpd35686) in ModelSEED biochemistry

formula C19H28N4O16P2, charge -2, mass 630.395; SMILES CC(=O)N[C@@H]1[C@@H](OP(=O)([O-])OP(=O)([O-])OC[C@H]2O[C@@H](n3ccc(=O)[nH]c3=O)[C@H](O)[C@@H]2O)O[C@@H](C)[C@@H](NC(C)=O)[C@@H]1O; InChIKey KCAODEOZHCZEBC-ZMTKCKNSSA-L

MetaCyc CPD-18458

Formed in:
- UDP-2,4-diacetamido-2,4,6-trideoxy-beta-L-idopyranose <=> UDP-2,4-diacetamido-2,4,6-trideoxy-beta-L-gulopyranose (rxn44702)
Consumed in:
- H2O + UDP-2,4-diacetamido-2,4,6-trideoxy-beta-L-gulopyranose => UDP + H+ + 2,4-diacetamido-2,4,6-trideoxy-beta-L-gulopyranose (rxn48562)